Nevirapine Anti-viral Action Pathway (SMP0122772)

Organism: Homo sapiens
Category: Metabolite Pathway / Drug Action

Summary
Nevirapine is an oral non- nucleoside reverse transcriptase inhibitor used to treat HIV-1. When HIV infects a cell, the virus first binds and fuses with the cell, releasing its nucleocapsid containing its RNA and reverse transcriptase into the cytosol of the cell. The reverse transcriptase converts the viral RNA into viral DNA. The viral DNA goes through the process of transcription and translation to produce viral proteins. These viral proteins are assembled and new HIV viruses buds from the cell. Nevirapine enters the cell through the solute carrier family 22 member 1 transporter and binds to and inhibits reverse transcriptase, preventing the formation of viral DNA from viral RNA. Since less viral DNA is formed, less of this DNA is available in the nucleus to undergo transcription and translation, consequently, less viral proteins are formed. This reduces the formation of new viruses since there are fewer viral proteins. Nevirapine is only effective against HIV-1, and not against HIV-2. Signs and symptoms of HIV such as Chronic fatigue, rapid weight loss, nausea, vomiting, coughing and shortness of breath, recurring fever/chills, rashes/ sores may be relieved from taking Nevirapine. Side effects of nevirapine include rash, nausea, fever, fatigue, headache, stevens-johnson syndrome, liver injury, jaundice, joint ache, edema and blisters.

Proteins
Solute carrier family 22 member 1 (SLC22A1, O15245)

Compounds and other labels in the diagram
Inhibition; Nevirapine; Protein; Reverse Transcriptase

References
PMID 11388889, PMID 14697261, PMID 15499200